MNXR190072: L-Phenylalanine,tetrahydrobiopterin:oxygen oxidoreductase (4-hydroxylating)

Reaction: 5,6,7,8-tetrahydrobiopterin + O2 + L-phenylalanine = (4aS,6R)-4a-hydroxy-L-erythro-5,6,7,8-tetrahydrobiopterin + L-tyrosine
Mass and charge balanced.
Compounds:
- 5,6,7,8-tetrahydrobiopterin (MNXM1364258; chebi:15372), C9H15N5O3, charge 0, SMILES CC(O)C(O)C1CNC2=C(N1)C(=O)NC(N)=N2
- O2 (MNXM735438; chebi:15379), O2, charge 0, SMILES O=O
- L-phenylalanine (MNXM741664; chebi:58095), C9H11NO2, charge 0, SMILES [NH3+][C@@H](CC1=CC=CC=C1)C(=O)[O-]
- (4aS,6R)-4a-hydroxy-L-erythro-5,6,7,8-tetrahydrobiopterin (MNXM31340; chebi:15642), C9H15N5O4, charge 0, SMILES C[C@H](O)[C@H](O)[C@H]1CNC2=NC(N)=NC(=O)[C@]2(O)N1
- L-tyrosine (MNXM76; chebi:58315), C9H11NO3, charge 0, SMILES [NH3+][C@@H](CC1=CC=C(O)C=C1)C(=O)[O-]
EC numbers: 1.14.16.1 (phenylalanine 4-monooxygenase)

The same reaction in each source database:
- BiGG PHETHPTOX2 (L-Phenylalanine,tetrahydrobiopterin:oxygen oxidoreductase (4-hydroxylating)): L-Tyrosine + Tetrahydrobiopterin-4a-carbinolamine = O2 O2 + L-Phenylalanine + Tetrahydrobiopterin
- SABIO-RK 8496: L-Phenylalanine + O2 + Tetrahydrobiopterin = L-Tyrosine + 4a-Hydroxytetrahydrobiopterin
